# cadherin 9, type 2, T1-cadherin
KEGG ortholog K06801
Symbol: CDH9

## Pathways
- Cadherin signaling (map04519)

## Genes in model organisms
- Homo sapiens (human): CDH9
- Rattus norvegicus (rat): Cdh9
